Lgi1: innate immunity interactions
Curated in InnateDB. Organism: Mus musculus.

- Adam11 interacts with Lgi1 (physical association). enzyme linked immunosorbent assay, brain, PMID 18974846
- Adam22 interacts with Lgi1 (physical association). coimmunoprecipitation, brain, PMID 18974846
- Adam23 interacts with Lgi1 (physical association). enzyme linked immunosorbent assay, brain, PMID 18974846